KLRK1 (killer cell lectin-like receptor subfamily K, member 1)
Signalling relations curated in SPIKE. Organism: Homo sapiens.

- Interacts with: HCST (IP) [PMID 19254476]